Antagomirs
Homo sapiens, Comparative Toxicogenomics Database, MeSH D000070416

Antagomirs results in decreased expression of mRNA:
- MIR182 (PMID 34560092)
- MIR205 (PMID 34078833)

Interactions in context:
- [Antagomirs results in decreased expression of MIR182 mRNA] inhibits the reaction [ethylene dichloride results in increased expression of BAX mRNA] (PMID 34560092)
- [Antagomirs results in decreased expression of MIR182 mRNA] inhibits the reaction [ethylene dichloride results in increased expression of BAX protein] (PMID 34560092)
- [Antagomirs results in decreased expression of MIR182 mRNA] inhibits the reaction [ethylene dichloride results in decreased expression of BCL2 mRNA] (PMID 34560092)
- [Antagomirs results in decreased expression of MIR182 mRNA] inhibits the reaction [ethylene dichloride results in decreased expression of BCL2 protein] (PMID 34560092)
- [Antagomirs results in decreased expression of MIR182 mRNA] inhibits the reaction [ethylene dichloride results in increased expression of CASP3 mRNA] (PMID 34560092)
- [Antagomirs results in decreased expression of MIR182 mRNA] inhibits the reaction [ethylene dichloride results in increased expression of CASP3 protein] (PMID 34560092)
- [Antagomirs results in decreased expression of MIR182 mRNA] inhibits the reaction [ethylene dichloride results in increased expression of CASP3 protein modified form] (PMID 34560092)
- [Antagomirs results in decreased expression of MIR182 mRNA] inhibits the reaction [ethylene dichloride results in increased expression of CYCS mRNA] (PMID 34560092)
- [Antagomirs results in decreased expression of MIR205 mRNA] which results in increased expression of PINK1 protein (PMID 34078833)

Effects on cell and tissue processes:
- [Antagomirs results in decreased expression of MIR182 mRNA] inhibits the reaction [ethylene dichloride results in increased negative regulation of mitochondrial membrane potential], in Fetus, Neuroglia, Cell Line, Transformed (PMID 34560092)
- Val-Pro-Met-Leu-Lys inhibits the reaction [[Antagomirs results in decreased expression of MIR182 mRNA] inhibits the reaction [ethylene dichloride results in increased negative regulation of mitochondrial membrane potential]], in Fetus, Neuroglia, Cell Line, Transformed (PMID 34560092)
- [Antagomirs results in decreased expression of MIR182 mRNA] inhibits the reaction [ethylene dichloride results in increased positive regulation of intrinsic apoptotic signaling pathway], in Fetus, Neuroglia, Cell Line, Transformed (PMID 34560092)
- [Antagomirs results in decreased expression of MIR182 mRNA] inhibits the reaction [ethylene dichloride results in increased positive regulation of release of cytochrome c from mitochondria], in Fetus, Neuroglia, Cell Line, Transformed (PMID 34560092)
